Pathway figure: Model for TLS across BPDE-dG and recruitment of pol ζ to a replication-stalled site
Paper: The Vital Role of Polymerase ζ and REV1 in Mutagenic, but Not Correct, DNA Synthesis across Benzo[a]pyrene-dG and Recruitment of Polymerase ζ by REV1 to Replication-stalled Site. Keiji Hashimoto, et al. J Biol Chem. 2012 Mar 16;287(12):9613-9622. PMC3308759, F5
Automatic matches of the figure's words to Mus musculus gene names (unchecked): Ie, Ng, nt

Caption: Model for TLS across BPDE-dG and recruitment of pol ζ to a replication-stalled site. Following the insertion of a nucleotide (N) opposite BPDE-dG (red triangle), extension from this newly created terminus requires pol ζ when N is incorrect A, T, or G. On the other hand, when N is correct, C (the extension) does not necessarily depend on pol ζ. Pol κ might conduct this extension. Pol ζ is recruited by REV1 through the interaction between REV1 and REV7, a subunit of pol ζ (thick red arrow). Then REV1 may interact with monoubiquitinated PCNA at its ubiquitin-binding motifs to bring pol ζ to a stalled site. This is the major pol ζ recruitment pathway. A REV1-independent minor pathway (thin red arrow) also exists, but its mechanism is unclear. U, 1, 3, and 7 represent monoubiquitin, REV1, REV3 and REV7, respectively.
